Reaction: H(+) + sulfate + a phenol = an aryl sulfate + H2O
Mass and charge balanced.
Compounds:
- H(+) (MNXM1; mnx:PROTON), H, charge 1, SMILES [H+]
- sulfate (MNXM58; chebi:16189), O4S, charge -2, SMILES O=S(=O)([O-])[O-]
- a phenol (MNXM743990; metacycM:Phenols), C6HO*5, charge 0, SMILES [*]C1=C([*])C([*])=C(O)C([*])=C1[*]
- an aryl sulfate (MNXM730151; metacycM:Aryl-sulfates), C6O4S*5, charge -1, SMILES [*]C1=C([*])C([*])=C(OS(=O)(=O)[O-])C([*])=C1[*]
- H2O (WATER; mnx:WATER), H2O, charge 0, SMILES [H]O[H]

The same reaction in each source database:
- MetaCyc: an aryl sulfate + H2O => a phenol + sulfate + H+

Names: arylsulfatase (type I)
EC numbers: 3.1.6.1 (arylsulfatase (type I))
Source identifiers: MetaCyc ARYLSULFAT-RXN
MetaNetX MNXR115720
